# NsrR regulon

Organism: Shewanella pealeana ATCC 700345
Source: RegPrecise 3
Regulator type: Transcription factor
Regulation mode: repressor
Size: 5 genes in 3 operons
Method: comparative genomics reconstruction; positions are relative to the first gene's start codon

Regulated operons:
Operon nnrS2-nrfA
  Site: AGCTGTATTTTAAATGCGTGT at -35 (score 4.8)
  nnrS2 (Spea_1227): NnrS protein involved in response to NO
  nrfA (Spea_1228): Nitrite reductase, cytochrome c(552)
Operon hcp-hcr
  Site: ACATGTAAATAATATGCATGA at -43 (score 5.6)
  hcp (Spea_1055): Hydroxylamine reductase (EC 1.7.-.-)
  hcr (Spea_1056): NADH oxidoreductase hcr (EC 1.-.-.-)
Operon dnrN
  Site: AGATGCAAATAATATGCATGT at -60 (score 5.9)
  dnrN (Spea_0383): Nitric oxide-dependent regulator DnrN or NorA

Biological process: Nitrosative stress response
Effector: Nitric oxide
Regulator family: Rrf2
Regulator locus tag: Spea_4221
Regulog: NsrR - Shewanellaceae
